# Chronic myeloid leukemia
KEGG disease H00004
Category: Cancer

Chronic myeloid leukemia (CML) is a clonal myeloproliferative disorder of a pluripotent stem cell. The natural history of CML has a triphasic clinical course comprising of an initial chronic phase (CP), which is characterized by expansion of functionally normal myeloid cells, followed by an accelerated phase (AP) and finally a more aggressive blast phase (BP), with loss of terminal differentiation capacity. On the cellular level, CML is associated with a specific chromosome abnormality, the t(9; 22) reciprocal translocation that forms the Philadelphia (Ph) chromosome. The Ph chromosome is the result of a molecular rearrangement between the c-ABL proto-oncogene on chromosome 9 and the BCR (breakpoint cluster region) gene on chromosome 22. The BCR/ABL fusion gene encodes p210 BCR/ABL, an oncoprotein, which, unlike the normal p145 c-Abl, has constitutive tyrosine kinase activity and is predominantly localized in the cytoplasm. While fusion of c-ABL and BCR is believed to be the primary cause of the chronic phase of CML, progression to blast crisis requires other molecular changes. Common secondary abnormalities include mutations in TP53, RB, and p16/INK4A, or overexpression of genes such as EVI1. Additional chromosome translocations are also observed,such as t(3;21)(q26;q22), which generates AML1-EVI1.

## Genes
- BCR-ABL (translocation) (BCR activator of RhoGEF and GTPase; ABL proto-oncogene 1, non-receptor tyrosine kinase)
- MECOM (overexpression) (MDS1 and EVI1 complex locus)
- RUNX1 (translocation) (RUNX family transcription factor 1)
- CDKN2A (cyclin dependent kinase inhibitor 2A)
- TP53 (tumor protein p53)
- RB1 (RB transcriptional corepressor 1)

## Networks
- Chronic myeloid leukemia (nt06276)

## Drugs
- Busulfan
- Thioguanine
- Cytarabine
- Imatinib mesylate (Philadelphia chromosome positive)
- Dasatinib (Philadelphia chromosome positive)
- Nilotinib hydrochloride hydrate (Philadelphia chromosome positive)
- Bosutinib hydrate (Philadelphia chromosome positive)
- Ponatinib hydrochloride (T315I positive)
- Asciminib hydrochloride (mutation positive)
- Hydroxyurea
- Omacetaxine mepesuccinate
- Sodium phosphate P 32

## Disease pathway maps
- Chronic myeloid leukemia (hsa05220)

## Classification
- Human diseases in ICD-11 classification > 02 Neoplasms > Neoplasms of haematopoietic or lymphoid tissues > Myeloproliferative neoplasms > 2A20  Non mast cell myeloproliferative neoplasms
- Pathway-based classification of diseases > Signal transduction > nt06526  MAPK signaling
- Cancer-associated carbohydrates [br08441.html]

## Cross-references
- ICD-11: 2A20.0
- MeSH: D015464
- OMIM: 608232

## References
- Ren R. Mechanisms of BCR-ABL in the pathogenesis of chronic myelogenous leukaemia. Nat Rev Cancer 5:172-83 (2005) PMID:15719031 [BCR-ABL, MECOM, RUNX1, CDKN2A, TP53, RB1]
- Faderl S et al. The biology of chronic myeloid leukemia. N Engl J Med 341:164-72 (1999) doi:10.1056/NEJM199907153410306
- Calabretta B and Perrotti D. The biology of CML blast crisis. Blood 103:4010-22 (2004) doi:10.1182/blood-2003-12-4111
